Fbxw15 (MGI:MGI:3505701)
Organism: Mus musculus
Type: Gene Ontology causal activity model

Annotated activities:
- Fbxw15 has no recorded molecular function [GO_REF:0000015]
- Fbxw15 has no recorded biological process [GO_REF:0000015]
Other statements:
- Fbxw15 (located in cytoplasm) [PMID 18094359]
- Fbxw15 (located in endoplasmic reticulum) [PMID 18094359]